Category: Aura
Organism: Homo sapiens
Source: DisGeNet, disease

Members (59):
1. ABCB1, ADRA2A, AKT1, ALB, AUTS2, BDNF, CHD2, CHRM1, CHRM2, CNTNAP2, ERN1, FLNA, FOLR1, FOS, FOSB, GABRB3, GFAP, GPX1, GRIN2A, GRIN2B, GRM1, HCN1, ILK, KCNAB2, KCNH1, KCNQ2, L2HGDH, MEF2C, NPY, NPY2R, OPRD1, OPRM1, P2RX2, P2RX4, PCDH19, POLG, POMC, RAB39B, SCN1A, SCN2A, SCN8A, SELENOW, SLC12A2, SLC12A5, SLC1A1, SLC1A2, SLC1A3, SLC4A10, SPARCL1, STAMBP
2. STX1B, SYNGAP1, TGFB1, TSC1, TSC2, TXNRD1, UBE3A, VDAC1, VDAC2